IRF5: pathway-derived functional interactions
Reactome functional interaction network. Organism: Homo sapiens.

IRF5 is acted on by [catalysis] CHUK, IKBKB, IKBKG.
IRF5 is acted on by [expression control] BCL11A, EBF1, NFKB1, SPI1.
IRF5 is functionally linked, without direction, to [same complex, shared input] SLC15A4, TASL.